Methamphetamine
Macaca fascicularis, Comparative Toxicogenomics Database, MeSH D008694

Methamphetamine results in decreased expression of mRNA:
- AAGAB, AAR2, ABAT, ABCA1, ABCA3, ABCC5, ABHD12B, ABI1, ABI2, ACHE, ACLY, ACO1, ACOT7, ACSL3, ACSL4, ACTN1, ACTR6, ADAM10, ADAR, ADARB1, ADCK3, ADCY3, ADCY5, ADCYAP1, ADCYAP1R1, ADD1, ADD2, ADGRB2, ADGRL1, ADGRL2, ADGRV1, ADISSP, ADNP, ADPRM, ADRA2C, ADSS2, AEBP2, AGAP1, AGAP2, AGPAT1, AGPAT5, AHCYL2, AK5, AKAP11, AKAP5, AKAP6, ALCAM, ALDH6A1, AMFR, AMIGO1, AMPD2, AMPH, ANK2, ANK3, ANKH, ANKIB1, ANKMY2, ANKRD34B, ANKRD63, ANO10, ANO3, ANXA2, ANXA6, AP1B1, AP1S1, AP2B1, AP2S1, AP3M2, APP, ARB2A, AREL1, ARF3, ARFIP2, ARHGAP32, ARHGAP36, ARHGAP44, ARHGEF12, ARHGEF25, ARHGEF9, ARID1A, ARID4A, ARL2BP, ARL4C, ARMCX2, ARMCX3, ARPP19, ARX, ASPA, ASPH, ASPHD2, ASXL1, ATCAY, ATG13, ATG9A, ATL1, ATOX1, ATP13A2, ATP13A4, ATP1A1, ATP1A3, ATP1B2, ATP2A2, ATP2B1, ATP5F1C, ATP6V1A, ATP8A1, ATP8A2, ATPAF1, ATRN, AZIN1, B3GALNT1, B3GAT1, B3GLCT, BAG6, BAIAP3, BATF, BBS1, BBX, BCAP31, BCL11A, BCL2L13, BCR, BET1L, BHMT, BIN1, BIRC2, BLCAP, BLOC1S6, BLTP2, BRAP, BRD2, BRINP3, BSCL2, BSPRY, BTBD9, BTNL8, BZW2, C12H2ORF80, C13H2ORF49, C1H1ORF115, C1H1ORF87, C1QTNF4, C2CD2L, C2CD4C, C4H6ORF62, C4H6ORF89, CA10, CA12, CACNA1H, CACNA2D3 (PMID 29802913)
- CACNG4, CADM1, CADM3, CADPS, CALB1, CALB2, CALCR, CAMK1G, CAMK2B, CAMK2N2, CAMKV, CAMSAP1, CAMSAP2, CAMTA2, CANX, CAPZA1, CASC3, CASD1, CCAR2, CCDC112, CCDC180, CCDC85C, CCDC88A, CCDC92, CCHCR1, CCK, CCND3, CCNY, CCSAP, CCT7, CD24, CD47, CDC42BPA, CDH13, CDH18, CDH2, CDH4, CDH8, CDIP1, CDK14, CDK17, CDK5R1, CDK5R2, CDK5RAP1, CDK5RAP3, CDS2, CELF1, CELF2, CELF4, CELF5, CELF6, CENPBD1P, CEP350, CEP68, CEPT1, CERT1, CFAP126, CFAP221, CFAP46, CFAP73, CFL2, CHCHD3, CHD5, CHGA, CHGB, CHN1, CHN2, CHP1, CHRM1, CHRM4, CHRNB2, CHST1, CHUK, CIAPIN1, CIBAR2, CIT, CKB, CLCN3, CLEC2L, CLTA, CLU, CMIP, CNDP2, CNIH2, CNKSR2, CNN3, CNNM1, CNOT1, CNP, CNTN2, CNTROB, COCH, COL11A2, COL16A1, COL25A1, COPB1, COPS7B, CORO2B, CORO6, CORT, CPLX2, CPNE5, CPNE9, CPT1A, CPT1C, CRACD, CRACDL, CRB1, CREBBP, CREM, CRHBP, CRIM1, CRLF3, CRMP1, CRYM, CSDC2, CSDE1, CSGALNACT1, CSKMT, CSRP1, CST6, CSTF1, CTDSP2, CTIF, CTNNB1, CTNNBL1, CTTNBP2, CUL3, CUL4A, CWF19L1, CYFIP2, CYRIA, D2HGDH, DAP3, DAPK3, DARS1, DCAF12, DCAF8, DCTN4, DCUN1D2, DCUN1D4, DDAH1, DDN, DDX17, DDX42, DDX5, DDX50, DENND2B, DENND5A, DENND5B (PMID 29802913)
- DENND6A, DGAT2, DHX30, DHX36, DHX40, DIO3, DIP2B, DIRAS1, DIRAS3, DKK3, DLG3, DLG4, DLGAP4, DLK1, DLX1, DLX5, DMD, DMTF1, DMXL2, DNAAF10, DNAAF11, DNAJB14, DNAJB4, DNAJB6, DNAJC10, DNAJC2, DNM1L, DNMT1, DNPH1, DOC2B, DOCK3, DOHH, DPF1, DPH3, DPP6, DPYSL2, DPYSL3, DPYSL5, DRC3, DRD1, DRD3, DTHD1, DYDC2, DYNC1I2, DZIP3, ECE2, ECHDC1, EDC3, EDNRB, EEFSEC, EFCAB14, EFHC1, EFL1, EFNB2, EFNB3, EFR3B, EGLN1, EGR4, EHD3, EIF3B, EIF3C, EIF4E, EIF4G1, ELAPOR1, ELAVL3, ELAVL4, ELF2, ELFN1, ELMOD2, ELP3, EMC1, EMC10, ENC1, ENO2, ENTPD3, ENTPD6, ENTREP2, EPCIP, EPHA4, EPHB6, EPHX2, EPM2AIP1, ERGIC3, ERLIN1, ERP44, ETNPPL, EVL, EXTL3, FABP3, FADS1, FAH, FAIM, FAIM2, FAM107A, FAM131A, FAM13A, FAM13B, FAM163B, FAM168A, FAM168B, FAM171B, FAM174B, FAM217B, FAM219A, FAM234A, FAM234B, FAM3C, FARP2, FARSB, FAXC, FAXDC2, FBXL16, FBXL3, FBXO21, FBXO7, FBXW11, FEM1B, FGF13, FGF14, FGGY, FHL1, FHOD3, FIP1L1, FITM2, FKBP10, FKTN, FLOT2, FOXJ3, FRA10AC1, FSTL4, FTO, FUBP1, FUS, G3BP2, GABBR1, GABBR2, GABRA2, GABRA3, GABRA5, GABRB2, GABRD, GABRG2, GABRQ, GAD2, GAL, GALNT13, GALNT16, GANAB, GAPDH, GARS1 (PMID 29802913)
- GAS7, GATAD2B, GATM, GCK, GDA, GDI1, GLB1, GLG1, GLMP, GLOD4, GLRB, GMPR2, GNAL, GNAS, GNG2, GNG4, GNL3, GNPDA1, GNRH1, GNS, GOLGA2, GOLM2, GOPC, GORASP1, GORASP2, GPAT4, GPBP1, GPC3, GPM6A, GPR101, GPR107, GPR162, GPR52, GPR6, GPR75, GPR88, GPRASP2, GPRASP3, GPRIN1, GPS2, GPT2, GPX3, GRIA1, GRIA2, GRIK1, GRIK3, GRIN1, GRIP1, GRSF1, GSTM5, GTF2F1, GTF2H2, GTF3C2, GYG1, GZF1, HACD2, HADHB, HAPLN4, HCFC2, HCRT, HDAC5, HDAC6, HDC, HDLBP, HECW2, HENMT1, HERC3, HGSNAT, HIF1A, HLTF, HMG20A, HMGB3, HMGCS1, HMGXB3, HNRNPDL, HNRNPL, HNRNPR, HNRNPUL2, HPCA, HPCAL1, HPCAL4, HPRT1, HRH3, HSPA12A, HSPA4, HSPD1, HTATIP2, HTR1D, HTR2C, HUWE1, IARS1, ICAM5, IDH3B, IFI27, IFI44, IFIT3, IFNAR1, IFT52, IFT81, IGFBP5, IGFBPL1, IGSF1, IGSF3, IL6ST, ILF2, ILK, ILRUN, IMPACT, INO80C, INPP5A, INPP5J, INSIG2, INTS9, IP6K1, IPO5, IPO8, ISL1, ISLR2, ITGAV, ITGB1BP1, ITPKA, ITPR1, IZUMO4, JAKMIP1, JPH4, KARS1, KBTBD6, KCNF1, KCNH3, KCNH4, KCNIP1, KCNIP2, KCNIP4, KCNJ3, KCNJ4, KCNQ2, KCNQ5, KCTD1, KCTD17, KDM1A, KDM3B, KDM5C, KIAA0232, KIAA0513, KIF17, KIF1A, KIF1B, KIF21A, KIF2A, KIF3A (PMID 29802913)
- KIF5A, KIF5C, KIFAP3, KISS1, KIT, KLHDC8A, KLHDC8B, KLHL12, KLHL2, KLHL9, KPNA2, LAMP5, LARGE1, LARS1, LBH, LETMD1, LGMN, LHFPL4, LHX8, LINGO3, LKAAEAR1, LMO3, LNX1, LONP1, LONRF2, LPL, LRATD1, LRP12, LRP4, LRRC10B, LRRC49, LRRC57, LRRC73, LRRC8B, LRRN1, LRRN2, LRRTM1, LRRTM2, LSM14B, LSS, LTA4H, LUC7L2, LY6H, LYPD6B, LYPLA1, LYRM2, LYRM9, LZTS1, LZTS3, MAGED1, MAGED2, MAGEL2, MAGI1, MANBAL, MAOB, MAP1A, MAP1B, MAP2K1, MAP3K12, MAP4, MAP7D2, MAPK1, MAPRE2, MAPRE3, MAPT, MARCHF6, MARF1, MAST2, MATR3, MCF2L, MCF2L2, MCTP1, MDH1, ME3, MED20, MED23, MEF2A, MEGF8, METAP1, MFN2, MFSD1, MFSD6, MGAT3, MGAT5B, MGLL, MICOS13, MICU1, MICU2, MIGA1, MINPP1, MLEC, MLF1, MLLT6, MLX, MMD, MMP17, MMS19, MON2, MORF4L1, MORN4, MOXD1, MPP2, MPPED2, MRAS, MRPS35, MRTFB, MSI2, MSMO1, MTCH1, MTERF3, MTPN, MTX3, MX1, MYADM, MYBPC1, MYH7, N4BP1, NAA35, NAA50, NACC1, NAE1, NALF1, NBR1, NCALD, NCDN, NCKAP1, NCOA2, NDRG3, NEBL, NECAB1, NECAB2, NEDD4L, NEFH, NELL2, NEURL1, NFASC, NFE2L1, NFE2L2, NFIA, NFIX, NFU1, NGB, NGEF, NGFR, NIPA2, NIPSNAP2, NKRF, NKX2-1, NLGN2, NLGN3 (PMID 29802913)
- NLGN4X, NNAT, NOL4, NOL9, NOP58, NPC1, NPEPPS, NPM1, NPNT, NPTN, NPTXR, NPVF, NPY1R, NRGN, NRIP3, NRSN1, NRSN2, NRXN1, NRXN2, NSD3, NSF, NSG1, NSG2, NSMF, NTRK1, NTRK2, NTS, NUDT11, NUDT21, NUP133, NUP153, NUP50, NUP58, NUP93, NWD1, NXPE3, NXPH1, NYAP1, OCIAD1, OCIAD2, OCRL, ODAD3, ODC1, OGDH, OGT, OLFM2, OLIG1, OPALIN, OPRK1, OPRL1, OPTN, ORAI2, ORC3, OSER1, OTOF, OXR1, OXT, P2RX6, P4HA2, PABIR2, PACSIN1, PAFAH1B1, PAK6, PARK7, PARM1, PARN, PCDH1, PCDH17, PCDH8, PCDHAC2, PCNX1, PCP4, PCYT1A, PCYT1B, PDCD4, PDCD6IP, PDE1A, PDE1B, PDE2A, PDE9A, PDGFRA, PDLIM5, PDXK, PEG10, PER3, PEX10, PEX11B, PEX19, PEX26, PFKM, PFN2, PGBD5, PGM2L1, PGPEP1, PHACTR1, PHC1, PHF11, PHF21A, PHTF1, PHYHIP, PI4KA, PI4KB, PIANP, PIGF, PIGS, PIGW, PIK3R1, PIP4K2B, PITPNB, PITPNM3, PITRM1, PJA2, PKN1, PLCB1, PLD3, PLEC, PLEKHM1, PLPPR3, PMCH, PNCK, PNKD, PNMA2, PNMA3, PNMA5, PNMA8A, PNMA8B, PNMT, PNPO, POC5, PODXL2, POLDIP3, POLR1E, POLR3H, POMC, PPM1K, PPME1, PPP1R1A, PPP1R9A, PPP1R9B, PPP2R2A, PPP2R2C, PPP2R5A, PPP3CA, PPP3R1, PPP4R4, PPP6R1, PRCP, PRDM2, PRIMPOL, PRKACA (PMID 29802913)
- PRKACB, PRKAR1B, PRKAR2B, PRKCB, PRKCE, PRMT5, PRMT8, PRNP, PRPF38A, PRPF40B, PRRC2B, PRRG3, PRRT2, PSAP, PSD, PSD3, PSEN1, PSMD2, PSMD5, PTBP1, PTDSS2, PTGES2, PTK2B, PTK7, PTPDC1, PTPN11, PTPN5, PTPN9, PTPRA, PTPRF, PTPRJ, PTPRK, PTPRM, PTPRN2, PTPRO, PTPRS, PYGB, PYGO2, QPRT, QSOX2, R3HDM1, RAB11FIP3, RAB11FIP4, RAB3B, RAB3C, RAB3GAP1, RAB5A, RAB5C, RAB6A, RAB7A, RABGAP1, RADX, RAE1, RAF1, RALB, RALGAPB, RANBP6, RANGAP1, RAP1GAP2, RAPGEF4, RAPGEFL1, RASAL1, RASD2, RASGEF1B, RASGRF1, RASGRP1, RBFOX2, RBKS, RBM24, RBM5, RBP4, RBSN, RCAN2, RCAN3, RCBTB1, RELN, REM2, RESP18, RFPL1, RFXANK, RGL1, RGS14, RGS22, RGS5, RGS8, RGS9, RHOBTB3, RHPN2, RIC3, RIF1, RIMS3, RIN1, RIOK3, RLIM, RMDN3, RNF10, RNF112, RNF146, RNF167, RNF20, RNF214, RNF24, RNF31, RNF34, RNF38, RNF44, RNPS1, RPA1, RPA3, RPAP3, RPH3A, RPRM, RPRML, RPS6KA2, RRAGB, RRM1, RSPH1, RTL6, RTN1, RTN3, RTN4, RTN4IP1, RUFY3, RUNDC1, RUNDC3B, RUSC2, RWDD2A, RXRG, SAMHD1, SARM1, SASH1, SCARA3, SCD5, SCFD1, SCG2, SCGN, SCN2A, SCN3A, SCN3B, SCOC, SCRT1, SCYL2, SDAD1, SEC24B, SEC31A, SEC61A1, SECISBP2L, SEMA3A, SEMA4F, SENP2 (PMID 29802913)
- SEPTIN11, SEPTIN2, SEPTIN5, SEPTIN6, SEPTIN9, SERGEF, SERPINE2, SESN1, SET, SEZ6, SEZ6L, SEZ6L2, SFRP1, SFXN1, SGIP1, SGSM2, SGTB, SH2D5, SH3BGR, SHANK1, SHISA5, SHISA6, SHISA9, SHISAL1, SIK3, SIPA1, SIRPB1, SIX3, SKIL, SLC12A4, SLC12A5, SLC15A2, SLC16A1, SLC17A5, SLC17A8, SLC18A3, SLC1A1, SLC1A2, SLC1A6, SLC23A2, SLC25A11, SLC25A12, SLC25A14, SLC25A23, SLC25A3, SLC25A38, SLC25A44, SLC29A4, SLC32A1, SLC35A5, SLC35F1, SLC35G2, SLC39A12, SLC3A1, SLC40A1, SLC47A2, SLC4A10, SLC4A3, SLC4A4, SLC5A7, SLC6A1, SLC6A11, SLC6A15, SLC6A17, SLC6A6, SLC7A1, SLC8A2, SLC9A1, SLC9A6, SLIT1, SLMAP, SLTM, SMAD5, SMAP1, SMARCA4, SMARCC2, SMG6, SMG8, SNCB, SNCG, SNRK, SNRNP27, SNU13, SNX14, SNX25, SNX29, SNX7, SORT1, SPATA22, SPG21, SPG7, SPIN1, SPIRE1, SPTBN4, SQSTM1, SREBF1, SREK1, SRP54, SRP68, SRPRB, SRSF12, SRSF5, SSBP1, SSTR1, SSTR3, SSX2IP, ST6GALNAC6, ST7, STAM, STAMBPL1, STARD10, STAT3, STAU1, STEEP1, STK11IP, STK24, STK32A, STK32C, STMN2, STRIP2, STT3B, STXBP1, SUCO, SUGP2, SULT4A1, SUN2, SUPT6H, SUPT7L, SV2A, SV2C, SVOP, SYBU, SYMPK, SYN2, SYNDIG1L, SYNGR1, SYNM, SYNPR, SYT1, SYT11, SYT13, SYT4, SYT5, SYTL4, TAB2, TAC3, TACC1, TADA2B, TADA3, TAFA5 (PMID 29802913)
- TAX1BP1, TBC1D14, TBC1D23, TBC1D24, TBX3, TCAF1, TCERG1, TCF12, TEF, TEKT2, TEX2, TFAM, TFE3, THADA, THY1, TIA1, TIMP2, TLE2, TLK1, TM9SF4, TMCC2, TMED4, TMEM106B, TMEM121, TMEM123, TMEM129, TMEM130, TMEM132A, TMEM14A, TMEM17, TMEM179, TMEM181, TMEM196, TMEM201, TMEM35, TMEM50B, TMEM59, TMEM62, TMEM69, TMEM8B, TMEM9, TMOD1, TMTC1, TMUB2, TMX2, TMX4, TNFAIP1, TNPO3, TNRC6C, TOP3A, TOR1AIP1, TOX2, TP53BP1, TP53I11, TPBG, TPD52L1, TPM1, TPPP, TPST1, TRAF7, TRAPPC6B, TRH, TRIL, TRIM17, TRIM33, TRIP12, TRUB1, TSG101, TSPAN5, TSPAN6, TSPAN9, TSPYL1, TTC19, TTC27, TTLL1, TTLL10, TTR, TUBB2B, TUSC3, UBA1, UBA3, UBAP1, UBC, UBE2D2, UBE2O, UBFD1, UBL3, UBQLN1, UBR3, UBR7, UBXN11, UHMK1, UNC13A, UNC13C, UNC5D, UNC80, URI1, USP16, USP22, USP30, USP32, USP33, USP35, USP47, UTP4, UTRN, VAMP1, VAMP2, VAT1L, VCP, VDAC1, VGLL4, VPS18, VPS33A, VPS37B, VPS39, VPS52, VPS53, VPS8, VSTM2A, VSTM2L, VWA5A, WASF1, WASF3, WBSCR17, WDR17, WDR19, WDR41, WDR47, WDR7, WDR75, WFS1, WIPF3, WNK1, WSCD2, WTAP, XPC, XRN2, YEATS2, YIPF6, YME1L1, YPEL2, YRDC, YTHDF3, YWHAZ, ZBTB22, ZCCHC12, ZDHHC13, ZDHHC22, ZDHHC8 (PMID 29802913)
- ZER1, ZFAND3, ZFAND5, ZFAND6, ZFP1, ZFP30, ZFP82, ZFYVE1, ZIM2, ZMAT2, ZMIZ2, ZMYM3, ZNF142, ZNF146, ZNF317, ZNF329, ZNF331, ZNF395, ZNF540, ZNF592, ZNF623, ZNF706, ZNF770, ZYG11B (PMID 29802913)

Methamphetamine results in increased expression of mRNA:
- ABCC8, ABCD4, ABRACL, ABTB1, ACIN1, ACOT8, ACP7, ACSF2, ACTA2, ACVRL1, ACYP1, ADAMTS10, ADAMTSL4, ADAMTSL5, ADCK5, ADIPOR2, AFMID, AHDC1, AIFM3, AIMP2, AIRE, AKAP8L, AKIP1, ALDH1A1, ALDH3A1, ALG1, ALPL, ANAPC16, ANAPC5, ANG, ANGPTL7, ANKRA2, ANKRD13A, ANKRD24, ANKS3, ANLN, AOX1, AP1AR, AP2A1, AP4M1, APBA3, APBB3, APEX1, APH1B, APTX, AQP1, AQP8, ARFGAP2, ARHGAP39, ARHGAP4, ARHGAP45, ARHGEF10L, ARHGEF37, ARL4D, ARMH1, ARRDC2, ASAP2, ASB3, ASCC2, ASH2L, ASNSD1, ASUN, ATG4B, ATG4C, ATOH8, ATOSA, ATP13A3, ATP5F1A, ATP6V1C2, ATP6V1G2, AZIN2, B3GAT3, B4GALNT4, B9D2, BAD, BANF1, BBC3, BBS10, BCAM, BCAR3, BCL6, BCL7B, BDH1, BEND6, BFSP1, BGLAP, BGN, BHLHE22, BICDL1, BID, BIN3, BMP4, BMP6, BOC, BRF2, BRMS1L, BTBD1, C11H12ORF43, C18H18ORF32, C19H19ORF47, C19H19ORF81, C1H1ORF162, C1QTNF3, C1QTNF8, C2, C20H16ORF89, C3H7ORF57, C4B, C7, C7H14ORF119, CABP7, CALCOCO1, CAMK2D, CAMK2G, CAND2, CAPN10, CARD10, CASK, CASP9, CASTOR1, CAV1, CBR3, CBY1, CC2D1B, CCDC106, CCDC152, CCDC159, CCDC30, CCDC32, CCDC51, CCDC77, CCDC78, CCL19, CCL2, CCN2, CCN3, CCND1, CCNI, CD14, CD164, CD1D, CD34, CD4, CD46, CD52, CD5L, CD86, CDA, CDC25B, CDC26 (PMID 29802913)
- CDC42EP1, CDH5, CDK2, CDK2AP2, CDK5, CDK5RAP2, CEBPD, CECR5, CEND1, CENPM, CENPS, CENPX, CEP70, CEP85, CERS4, CFAP100, CFAP61, CFAP69, CFB, CFD, CH25H, CHI3L1, CHRD, CHRNA2, CHTF8, CISD1, CLDN19, CLDN5, CLDND1, CLEC16A, CLEC18C, CLIC4, CLIP2, CLTB, CLTCL1, CMC2, CMPK1, COL12A1, COL1A2, COL27A1, COL3A1, COL5A3, COL6A1, COL6A2, COLEC11, COLEC12, COMMD7, COPE, COPZ2, COQ8B, COX2, COXFA4L2, CPA5, CPAMD8, CPSF4, CPT1B, CPVL, CPXM1, CPXM2, CPZ, CRABP2, CRTC2, CRYGA, CRYGN, CRYL1, CRYZ, CSAD, CSNK1A1, CSNK1G3, CSNK2A2, CSNK2B, CSTB, CTDSP1, CTSA, CTSH, CTSK, CTSS, CUL2, CUTC, CWC15, CXCL12, CYP4F12, CYREN, CYYR1, DAB2, DACT2, DAZAP2, DCAF6, DCN, DCTN2, DDC, DDIT3, DDX25, DDX47, DDX52, DEK, DENND2A, DEPP1, DET1, DGKD, DGLUCY, DHRS4, DHRS4L2, DHRS7, DIDO1, DMAC2, DNAI1, DNAI3, DNAJB5, DNASE1L2, DNPEP, DNTTIP1, DOCK6, DOLPP1, DRG2, DTNA, DTNBP1, DUS3L, DUSP1, DUSP15, DUSP2, DUT, DVL3, ECD, ECH1, ECHDC2, ECI2, ECSCR, ECSIT, EDEM2, EEF1A1, EEF1D, EFCAB12, EGFL8, EHMT1, EIF2S2, EIF3D, EIF3J, EIF5A, EIF5B, ELMO2, EMCN, EML3, EMP1, ENG, ENGASE, ENHO, ENO3, ENOX1, ENPP5 (PMID 29802913)
- ENPP6, EPB41L2, EPB41L3, ERBIN, ERGIC2, ERLEC1, ERMAP, ERO1B, ESAM, ESD, ESRRG, ETFRF1, ETV1, EVA1B, EVI2A, EVI2B, EXD3, EXTL1, FABP1, FAM110A, FAM167B, FAM181A, FAM222A, FAM50B, FAM65A, FAM76A, FAM89B, FAR1, FASTK, FBXL6, FBXO2, FBXO28, FBXO38, FBXO4, FCGRT, FCHO2, FCN3, FCSK, FDFT1, FEM1A, FERMT2, FGFR1, FGR, FHOD1, FLT3LG, FMOD, FMR1, FN1, FNDC5, FNTB, FOSB, FOXC1, FOXC2, FOXO4, FOXS1, FXYD1, FXYD5, FYN, FZD1, G0S2, G6PD, GAB3, GABRB1, GASK1B, GATA2, GATA3, GBA1, GBGT1, GDAP1L1, GDPD2, GDPD5, GGCT, GGCX, GHDC, GIT1, GJB2, GJB6, GLIPR2, GLRX, GNAI1, GNG11, GPD2, GPR146, GPT, GPX8, GRAMD1A, GRAMD2B, GRHPR, GRIK5, GRIN3B, GRK4, GRK5, GRN, GSTM1, GTF3C6, GUF1, GYPC, GYS1, HADHA, HAPLN2, HAX1, HBB, HDAC9, HDGF, HECTD3, HELQ, HERC1, HERPUD1, HES1, HHATL, HID1, HIGD1A, HIGD1B, HIPK3, HMCES, HMG20B, HMGB1, HPDL, HRAS, HRCT1, HSD11B1L, HSD17B14, HSD17B6, HSPB1, HSPB11, HSPH1, HYAL1, ID1, ID2, ID3, IDNK, IDS, IFI30, IFITM1, IFT122, IFT27, IFT43, IFT88, IGFBP2, IGFBP3, IGFBP7, IL10RA, IL17RC, IL18, IL33, ILF3, ILKAP, IMMP2L, IMPA2, ING1 (PMID 29802913)
- INKA2, INSR, INSYN1, INTS14, INTS4, IQCA1, IQCK, IRAK1, IRF2, IRF5, ISLR, ITGA10, ITGA7, ITGB2, ITIH2, ITPR3, ITPRID2, JADE1, JAM2, JPH1, JUP, KANK2, KANK3, KCNAB3, KCND1, KCNE2, KCNJ16, KCNJ2, KCNK1, KCNK17, KCNMB4, KCNS3, KCTD3, KDM1B, KDM6A, KHDRBS2, KIAA1755, KIF13B, KIF7, KIFC3, KISS1R, KIZ, KLC2, KLF15, KLF4, KLF6, KLK14, KLK6, KMT5B, KMT5C, KRBA1, KRT19, KTN1, L3MBTL3, LAMA3, LARP7, LDLRAD3, LGALS1, LGI4, LHB, LHFPL6, LIG1, LLGL1, LMF2, LMO2, LPAR1, LRP10, LRRC20, LRRC28, LRRC29, LRRC34, LRRC3B, LRRC4C, LSM5, LSM6, LSR, LTAP1, LTO1, LYPLAL1, LZTR1, LZTS2, MAB21L2, MACROD2, MAFA-F, MAG, MAL, MAN2A1, MAN2B1, MAP2K2, MAP4K4, MAP7, MAPKBP1, MARK2, MARK4, MAST3, MBD4, MDFI, MED22, MFAP4, MFSD2A, MGME1, MGMT, MGST1, MIB2, MICAL1, MIER1, MIS12, MLPH, MMP24, MOB3B, MOG, MON1A, MOSPD1, MOV10L1, MPDU1, MPZ, MRGPRF, MROH7, MRPL38, MRPL47, MST1R, MTA1, MTERF4, MTHFSD, MTMR6, MTRR, MUSTN1, MXRA8, MYD88, MYL9, MYLK, MYO7A, MYO9B, MYOC, MYT1L, MZF1, NAA20, NAA40, NADSYN1, NAPRT, NBEAL2, NCBP2, NCF1, NCK1, NCKAP5L, NCOA6, NDFIP2, NDUFB5, NDUFS8, NEU4 (PMID 29802913)
- NF2, NGDN, NHERF2, NHLRC3, NIM1K, NKIRAS1, NKX6-2, NLE1, NMD3, NMNAT1, NMS, NOCT, NOL6, NOS1AP, NOTUM, NPHP4, NPPB, NPR2, NQO2, NR1H2, NR2F1, NR2F2, NR3C1, NR4A1, NRBF2, NRM, NRN1, NSD1, NSFL1C, NT5E, NT5M, NTNG2, NUB1, NUBPL, NUCKS1, NUDT2, NUDT22, NUPR1, NXT2, OAF, ODAD1, OGN, OLAH, OLFML3, OMA1, OMD, OSBP2, OSR1, OSTC, OTOS, OTX2, P2RX4, P2RY2, P3H2, PABPC4, PALM, PANX2, PAQR6, PARP3, PATL1, PAX6, PAXX, PBLD, PCED1A, PCGF6, PCID2, PCIF1, PCMTD2, PCNX4, PCOLCE, PDCD10, PDCD2, PDE4D, PDE6H, PDE8A, PDGFRB, PDHX, PDLIM2, PDLIM3, PEBP4, PEMT, PEX14, PEX16, PEX5L, PFKFB3, PGGHG, PGP, PHACTR3, PHF14, PHGDH, PHKB, PHKG1, PHLDB1, PHOSPHO1, PHYHD1, PI16, PID1, PIGP, PIGU, PINX1, PITPNM2, PKDCC, PKNOX2, PLA2G5, PLAAT2, PLAC9, PLAT, PLCB2, PLCH1, PLD1, PLEKHA4, PLEKHA5, PLEKHA6, PLEKHB1, PLEKHD1, PLEKHF1, PLEKHG3, PLEKHJ1, PLGRKT, PLIN3, PLOD2, PLPP2, PMP22, PODN, POLA2, POLB, POLR3G, PPA2, PPCS, PPEF1, PPFIBP1, PPM1M, PPP1R11, PPP1R12A, PPP1R1B, PPP5C, PPP6R2, PPP6R3, PRKCSH, PRMT3, PROCA1, PROK1, PROM1, PROS1, PRPF3, PRPF40A, PRR14L, PRR5, PRRC2C, PRX (PMID 29802913)
- PSMC4, PSME3IP1, PTGDS, PTGR1, PTGS1, PTH1R, PTPN13, PTPN2, PTPRB, PTPRU, PTTG1, PUS10, PYGM, RAB11B, RAB18, RAB1A, RAB35, RABEP2, RABEPK, RABGGTB, RACGAP1, RAD17, RAD23A, RAD9A, RAMP2, RANBP3, RAP2C, RARA, RARG, RARS1, RASL12, RBM26, RBPMS, RCE1, RCHY1, RCSD1, REPIN1, RER1, RERG, RET, REV1, REXO4, RFC2, RFC4, RFWD2, RFX2, RGCC, RGL2, RGS16, RHEX, RHPN1, RIPPLY2, RLN3, RMND1, RNASE1, RNASE4, RNASET2, RNF130, RNF14, RNF144B, RNF166, RNH1, RNPEP, ROPN1, RPL18A, RPL21, RPL22L1, RPL32, RPL38, RPL7, RPP21, RPS12, RPS14, RPS24, RPUSD3, RRAS, RRP36, RSRC1, RTTN, RXYLT1, S100A16, S100A4, SAFB, SALL2, SAMD4A, SAMD4B, SAP30, SAP30BP, SBF1, SCN1B, SDC4, SDHAF2, SEC22A, SEC22C, SECISBP2, SELENBP1, SEMA3B, SEMA4A, SERPIND1, SERPINE1, SERPINF1, SERPINH1, SERPINI2, SETD4, SFRP5, SGK1, SGMS1, SH2D6, SH3BP1, SH3BP2, SH3KBP1, SH3YL1, SHD, SHISA3, SHMT1, SHMT2, SHROOM1, SIK1, SIRT6, SKIC3, SLA, SLC13A3, SLC13A4, SLC14A1, SLC16A3, SLC17A7, SLC22A2, SLC22A6, SLC22A8, SLC25A18, SLC25A4, SLC25A48, SLC26A2, SLC27A4, SLC2A6, SLC35A1, SLC37A1, SLC38A5, SLC38A9, SLC39A14, SLC43A3, SLC44A3, SLC45A3, SLC47A1, SLC48A1, SLC51A, SLC5A11, SLC6A12, SLC6A13, SLC6A20 (PMID 29802913)
- SLC6A9, SLC9A8, SLPI, SMAD4, SMARCE1, SMIM19, SMIM5, SMOC2, SMTN, SNAP23, SNRNP35, SNRPN, SNX1, SNX12, SNX17, SNX21, SNX3, SOCS2, SOD3, SOGA2, SORBS3, SOX18, SPAG6, SPART, SPDL1, SPHK1, SPHK2, SPP1, SPRED2, SPRY2, SPSB3, SPTSSB, SRARP, SRCIN1, SRFBP1, SRGN, SRP19, SRPK1, SRPX, SSR2, SSR4, ST18, ST3GAL6, STAC2, STING1, STK19, STK3, STK40, STS, STX18, SULT1A3, SUMF1, SURF4, SUSD3, SYCE1, TAF12, TAF6, TAGLN, TAMALIN, TARBP2, TARS2, TBC1D17, TBC1D31, TBRG4, TCEA1, TCEA2, TCEAL1, TCF3, TCF7L2, TCN2, TCTN3, TENT2, TESPA1, TEX22, TFEB, TGFBR2, TGIF1, TGM2, TH, THAP1, THOC6, THSD4, THTPA, TIMP1, TINAGL1, TJAP1, TJP2, TLCD1, TLCD3B, TLE3, TLNRD1, TMEM101, TMEM106C, TMEM120B, TMEM144, TMEM14B, TMEM161A, TMEM175, TMEM176A, TMEM176B, TMEM178A, TMEM183A, TMEM52, TMEM53, TMEM98, TMOD2, TMT1B, TMTC4, TNFSF10, TNFSF13, TNIP1, TNK2, TNNC2, TNNI1, TNPO2, TNS2, TOP6BL, TP53INP2, TPK1, TPM2, TRADD, TRAF2, TRAPPC12, TREX2, TRIP10, TRNAU1AP, TRUB2, TSACC, TSC22D4, TSEN15, TSKU, TSPAN3, TSPO, TSSC4, TST, TTC21A, TTC31, TTC39A, TTC7A, TTC8, TTLL4, TTYH1, TWIST1, TXNDC9, UBA2, UBE2E1, UBE2K, UBN1, UBOX5, UBTD2 (PMID 29802913)
- UBXN8, UCK1, UCN, ULK1, UPF1, UPP1, URM1, USB1, USHBP1, USP39, USP54, UTP15, VAMP5, VAMP8, VAV2, VAX1, VCAN, VEGFA, VILL, VKORC1, VMO1, VPS16, VPS37C, VSIG10L, WARS2, WBP2, WDR25, WDR45, WDR46, WDR53, WDTC1, WFDC2, WTIP, YBX1, YIPF1, YPEL3, YTHDF1, YWHAE, ZDHHC14, ZFAND2B, ZFP36, ZFP69, ZGPAT, ZIC1, ZIC2, ZIC4, ZNF16, ZNF181, ZNF211, ZNF223, ZNF239, ZNF260, ZNF3, ZNF330, ZNF343, ZNF382, ZNF384, ZNF500, ZNF502, ZNF513, ZNF524, ZNF644, ZNF668, ZNF672, ZNF682, ZNF691, ZNF83, ZSWIM3, ZSWIM9 (PMID 29802913)

Methamphetamine affects the expression of mRNA:
- AADAT, AATK, ABCA8, ABCD3, ABCE1, ABCF1, ABCG1, ABHD11, ABHD16A, ABHD4, ABLIM1, ABLIM2, ACSBG1, ACSL6, ACSS1, ACSS2, ACTN2, ACTR3B, ADD3, ADGRG1, ADM, ADORA2A, AGRN, AGTR1, AHCY, AIFM1, AK3, AKAP8, AKT3, AKTIP, ALDH2, ALDH3A2, ALDOA, ALDOC, ALG8, AMD1, AMT, AMZ2, ANKFY1, ANKRD27, ANKRD46, ANKRD6, ANXA7, AP3B2, AP3M1, AP5M1, APBA1, APBB1, API5, APOC1, AQP4, ARAP1, ARCN1, ARF1, ARFGAP1, ARFGAP3, ARFIP1, ARHGAP12, ARHGAP21, ARHGEF17, ARHGEF3, ARMC8, ARNT, ARPC4, ARPP21, ASAH1, ASB6, ASH1L, ASTN2, ATE1, ATF2, ATG16L1, ATG7, ATP2B4, ATP6V0D1, ATXN10, AUH, AUTS2, AVP, B3GNT2, B4GALT6, BAG4, BAHD1, BAIAP2, BAP1, BAZ1B, BBOX1, BBS5, BBS7, BCAR1, BCAT2, BCLAF1, BIRC6, BSDC1, BTBD10, BTD, BTN2A2, BUD13, C9ORF72, CAB39, CAB39L, CABLES1, CACNA2D1, CACNB3, CAMK1, CAMK1D, CAMK2A, CAMKK1, CAMKK2, CAP1, CAPG, CAPN1, CAPRIN1, CBX1, CCAR1, CCDC66, CCDC88C, CCDC91, CCM2, CCNG2, CCT3, CCT4, CCT6A, CD200, CD59, CD99L2, CDC42EP4, CDC42SE2, CDH11, CDK11B, CDK16, CDK20, CDKL2, CDR2L, CDYL, CELF3, CFAP45, CFAP52, CFH, CFL1, CHMP7, CHORDC1, CHTOP, CLASP2, CLCC1, CLCN2, CLCN6, CLGN, CLK4, CLSTN1 (PMID 29802913)
- CNDP1, CNNM4, CNOT6, CNOT8, COG2, COLQ, COPS7A, CORO1C, CPM, CPQ, CPSF3L, CPSF7, CRCP, CSE1L, CSNK2A1, CSTPP1, CTNND1, CTU2, CUL1, CXXC5, CYRIB, DAAM2, DBN1, DCAF11, DCLK1, DCLK2, DCTN1, DCUN1D1, DDR1, DDX39B, DGCR2, DIABLO, DIP2C, DIPK1A, DLG1, DLG5, DLGAP2, DLGAP3, DMTN, DNAAF9, DNAJC6, DNER, DNM1, DRD2, DSTYK, DUSP7, DYNC1I1, DYRK1A, E2F3, EDIL3, EFS, EGLN2, EHMT2, EI24, EIF2A, EIF4ENIF1, ELAC2, ELAPOR2, ELMO1, ELMOD1, ELOVL5, ELP2, EML1, ENAH, ENO2, ENTPD4, EPC2, EPHX1, EPS15, ERAP1, ESYT1, ETNK2, EWSR1, EXOC1, EXOC7, EYA2, FAM178B, FAM184A, FAN1, FBF1, FBLN5, FBXL5, FBXO11, FGFR3, FHL2, FKBP1A, FLYWCH1, FNBP1, FUBP3, FXYD6, GAA, GABRB3, GABRE, GABRG1, GALNT10, GALNT9, GAR1, GART, GAS6, GBF1, GCDH, GCLC, GDI2, GEMIN4, GEMIN8, GFM2, GGA1, GGA3, GGNBP2, GLIS2, GLRA2, GLS2, GLUL, GMNN, GNAQ, GNE, GNG7, GNPDA2, GPATCH4, GPD1L, GPM6B, GPR155, GPR176, GPRASP1, GRB10, GRM3, GSDME, GSN, GSS, GTF2I, GTPBP2, HARS2, HDAC1, HDAC11, HDAC8, HERC4, HIBCH, HIVEP1, HK1, HNRNPK, HNRNPM, HNRNPU, HNRNPUL1, HSD17B4, HSDL1, HSP90AA1, HSP90AB1, HSPA8, HSPBP1, IDH1 (PMID 29802913)
- IFNGR1, IFRD1, IFT80, IKZF5, IL17RB, IL34, ILVBL, IMMT, INPP4A, INSIG1, IP6K2, IPO11, ISG15, IST1, ISYNA1, ITM2C, IVD, JMJD1C, KANK1, KAT6A, KAT7, KCNAB1, KCNAB2, KCNC2, KCNIP3, KCNJ10, KCTD15, KCTD18, KDELR2, KHDRBS1, KHNYN, KLC1, KLHL18, KYAT3, L1CAM, LAMP1, LANCL1, LAS1L, LASP1, LGI1, LIMCH1, LITAF, LMBR1, LRRC14, LRRC24, LUC7L, MACIR, MAEA, MAN2C1, MANEAL, MAP2, MAP4K5, MAPK10, MAPK14, MAPK8, MAPK8IP3, MAPK9, MAPKAPK3, MARCHF1, MARK1, MARS1, MCL1, MED24, MEF2D, MEGF10, METTL25B, MEX3C, MFF, MFGE8, MFN1, MIA3, MIER3, MINK1, MKRN1, MKRN2, MOB4, MORF4L2, MPP1, MSH6, MSL3, MTERF1, MTM1, MTMR7, MTX2, MXD1, MYH10, MYLIP, MYRF, MYRIP, NAA15, NAGA, NAP1L4, NARF, NAXD, NCAM1, NCAN, NCEH1, NCK2, NCOA5, NDRG1, NDRG2, NDRG4, NDUFAF7, NDUFB3, NECAP2, NFYC, NISCH, NKIRAS2, NMNAT2, NOLC1, NONO, NOP16, NPEPL1, NPPA, NR2C1, NR2F6, NRCAM, NRP2, NSDHL, NSUN2, NT5C2, NUCB2, NUDT9, NUMBL, NUP54, OGDHL, OLA1, OPA1, ORC4, ORMDL3, OS9, OSBPL1A, OSBPL2, OSBPL5, OSCP1, PAAF1, PACSIN2, PAFAH1B2, PAK1, PAM, PAPD7, PAPSS1, PARS2, PARVA, PASK, PC, PCDH11X, PCDH9, PCMT1, PCNX3 (PMID 29802913)
- PCSK2, PCYOX1, PCYT2, PDCD6, PDE10A, PDE4B, PDYN, PDZD4, PELI3, PELP1, PENK, PER1, PFKL, PFKP, PGM1, PHKA1, PHYHIPL, PICALM, PIGO, PIGQ, PIGT, PIP4K2A, PISD, PITPNC1, PJA1, PKM, PLBD2, PLEKHH1, PLK2, PLP1, PLPPR1, PLPPR2, PLPPR4, PLS3, PLTP, PLXDC1, PML, POLR1B, POLR2B, POLR2M, PPARD, PPFIBP2, PPP1R7, PPP2R2B, PPP2R5C, PPRC1, PPT1, PRDX3, PREP, PRKAG1, PRKAR1A, PRKCG, PRMT2, PRPF39, PRPS1, PRPS2, PRR29, PRR7, PRRT3, PRTFDC1, PRUNE2, PSMD12, PSMD13, PTBP3, PTPA, PTPN7, PTPRN, PTPRR, PTPRZ1, PUF60, PUM1, PVALB, PXK, PYCR2, QARS1, QPCT, RAB6B, RABGEF1, RALGPS2, RANBP3L, RAP1B, RAP1GAP, RAP1GDS1, RAPGEF1, RASGRF2, RASGRP2, RBBP4, RBBP6, RBFOX1, RBFOX3, RBM10, RBM11, RBM14, RCAN1, RCOR3, RDX, RELA, RERE, RFC1, RFFL, RFK, RFX4, RGS12, RGS7, RIMS1, RIMS4, RNF128, RNF157, RNF2, RNF41, ROBO1, RPE65, RPN2, RPS6KA1, RPS6KA4, RRAGC, RRBP1, RRP12, RUSC1, SAR1A, SART3, SCAMP1, SCARB2, SDCBP, SEC14L2, SEC31B, SEH1L, SEMA4C, SEMA7A, SEPTIN7, SEPTIN8, SERAC1, SERBP1, SERPINB9, SF3A1, SFRP2, SFSWAP, SGSM1, SH2D3C, SH3GL3, SH3GLB2, SHOC2, SIGMAR1, SIMC1, SLAIN1, SLC17A6, SLC19A1, SLC20A2, SLC24A3, SLC25A22 (PMID 29802913)
- SLC25A25, SLC29A1, SLC35E2B, SLC35H1, SLC37A4, SLC38A10, SLC38A2, SLC3A2, SLC41A3, SLC4A2, SLC5A6, SLC6A7, SLC7A8, SLC9B2, SLIT2, SLITRK2, SMARCAD1, SMARCD1, SMG7, SMPD3, SMS, SNAP25, SNAP91, SNCA, SNX10, SNX13, SNX16, SNX5, SOCS7, SON, SORBS1, SORCS1, SPATA33, SPDYA, SPOCK1, SPOCK2, SPOCK3, SPOP, SPRN, SPTAN1, SPTBN2, SRP72, SRPRA, SRRM1, SSBP3, SSBP4, SST, ST3GAL3, STIM1, STK25, STK38L, STMN4, STOM, STOML1, STRADA, STRN3, STX1A, STXBP3, STXBP5L, SUMO3, SUSD4, SWT1, SYNPO, TAC1, TAF5L, TAF9, TANGO2, TARS1, TATDN3, TBC1D22A, TBP, TESC, TFDP1, THOC5, TKFC, TLE1, TLE4, TMA16, TMBIM1, TMEM185B, TMEM214, TMEM245, TMEM25, TMEM254, TMEM255A, TMEM260, TMEM263, TMEM30A, TMEM33, TNFRSF1A, TNIK, TNNT1, TNPO1, TOGARAM1, TOLLIP, TOM1, TOM1L2, TOP1MT, TPD52L2, TPM3, TPRA1, TPST2, TRIM27, TRIM3, TRIQK, TRPC4AP, TRRAP, TSC22D1, TSPAN17, TSPAN33, TUB, TUBA8, TUBB, TUFT1, TXN2, TXNRD2, UBE2G1, UBE2H, UBQLN2, UFSP2, UNG, URGCP, USP14, USP40, USP46, USP53, USP7, VAMP7, VANGL2, VAPB, VARS2, VCAM1, VDAC3, VEZT, VIPAS39, VMP1, VSNL1, WAC, WAPL, WARS1, WBP11, WDFY3, WDR1, WDR48, WDR70, WLS, WRAP73, WWP1, XRCC3, YIF1B (PMID 29802913)
- YIPF2, YWHAB, YY1AP1, ZC3H18, ZC3H7A, ZDHHC17, ZDHHC6, ZEB1, ZEB2, ZFYVE27, ZMYND11, ZMYND8, ZNF207, ZNF385A, ZNF410, ZNF549, ZNF583, ZNF596, ZNF664, ZNF92 (PMID 29802913)

Methamphetamine results in decreased expression of protein:
- PFN2 (PMID 29802913)
